prestrychnine (cpd48259) in ModelSEED biochemistry

formula C21H26N2O4, charge 0, mass 371.455; SMILES O=C([O-])CC(O)[C@@H]1[C@H]2C[C@@H]3[NH+](CC[C@@]34c3ccccc3N[C@@H]14)C/C2=C/CO; InChIKey WMEGGZUBGUAKQM-CIBCHFLQSA-N

MetaCyc CPD-24092

Formed in:
- H2O + Acetyl-CoA + Wieland-Gumlich aldehyde <=> CoA + H+ + prestrychnine (rxn59716)
Consumed in:
- H+ + prestrychnine <=> 2 H2O + Strychnine (rxn60479)